Review of potential medical treatments for middle ear cholesteatoma
Review of potential medical treatments for middle ear cholesteatoma. Matthias Schürmann, et al. Cell Commun Signal. 2022;20:148. PMC9487140, F1

The proinflammatory intra and extracellular signalling in MEC disease. The orange background symbolizes the MEC, red represents the cytoplasm of residing cells and brown their nucleus. The level of evidence linking the depicted part of the pathway to MEC parthenogenesis are color-coded (red, yellow and green), proinflammatory deregulation is shown in blue. Fractions which were not investigated so far but bound to be a vital part of the proinflammatory signalling in MEC are shown in white. The pharmaceutical treatment options accessible within the inclusion criteria chosen in this review are shown as blue/red pills

Text mining of the figure suggests these Homo sapiens genes: HMGB1, CYLD, IL6R, BTK, ID1, TLR4, MIF
